# HRH3
Type: protein
Organism: Homo sapiens
Identifier: Q9Y5N1
Protein name: Histamine H3 receptor

Targets:
- HRH3 up-regulates the activity of GNAI1 by binding. PMID 31160049
- HRH3 up-regulates the activity of GNAI3 by binding. PMID 31160049
- HRH3 up-regulates the activity of GNAO1 by binding. PMID 31160049, PMID 37742189